Ortholog: myc-associated zinc finger protein
KEGG ortholog K28971
Symbol: MAZ

Genes in model organisms
- Homo sapiens (human): MAZ
